enviPath rule polynuclear Aromatic system > 1,2-dioxygenation and cleavage at connecting atom: [#17,#35,#53]-[c:4]1[c:16][c:15][c:14][c:13][c:3]1-[#8:2]-[c:1]1[c:8][c:9][c:10][c:11][c:12]1>>[#8:2]([H])-[c:1]1[c:8][c:9][c:10][c:11][c:12]1.[#8]([H])-[c:4]1[c:16][c:15][c:14][c:13][c:3]1-[#8]([H])

[#17,#35,#53]-[c:4]1[c:16][c:15][c:14][c:13][c:3]1-[#8:2]-[c:1]1[c:8][c:9][c:10][c:11][c:12]1
[#8:2]([H])-[c:1]1[c:8][c:9][c:10][c:11][c:12]1.[#8]([H])-[c:4]1[c:16][c:15][c:14][c:13][c:3]1-[#8]([H])